Organism: Homo sapiens
Source: CellChatDB complex, pathway

Members (4):
1. AXL, MERTK, PROS1, TYRO3

Category: PROS